1-(5-phosphoribosyl)-5-[(5-phosphoribosylamino)methylideneamino] imidazole-4-carboxamide isomerase (HIS6, YIL020C, UniProt P40545); also called 5-proFAR isomerase, Phosphoribosylformimino-5-aminoimidazole carboxamide ribotide isomerase

Organism: Saccharomyces cerevisiae S288C
EC: 5.3.1.16
Location: Cytoplasm
General function: Involved in catalytic activity
Specific function: 1-(5-phosphoribosyl)-5-((5- phosphoribosylamino)methylideneamino)imidazole-4-carboxamide = 5- ((5-phospho-1-deoxyribulos-1-ylamino)methylideneamino)-1-(5- phosphoribosyl)imidazole-4-carboxamide

Pathways:
Histidine Biosynthesis (PW002418); Histidine metabolism (ec00340)

Reactions:
1-(5-phospho-D-ribosyl)-5-[(5-phospho-D-ribosylamino)methylideneamino]imidazole-4-carboxamide => 5-[(5-phospho-1-deoxy-D-ribulos-1-ylimino)methylamino]-1-(5-phospho-D-ribosyl)imidazole-4-carboxamide [cytoplasm] (PMID 19321003, 18846089)
PhosphoribosylformiminoAICAR-phosphate => Phosphoribulosylformimino-AICAR-P

Metabolites:
5-[(5-phospho-1-deoxy-D-ribulos-1-ylimino)methylamino]-1-(5-phospho-D-ribosyl)imidazole-4-carboxamide; 1-(5-phospho-D-ribosyl)-5-[(5-phospho-D-ribosylamino)methylideneamino]imidazole-4-carboxamide; 5-((5-phospho-1-deoxyribulos-1-ylamino)methylideneamino)-1-(5-phosphoribosyl)imidazole-4-carboxamide; PhosphoribosylformiminoAICAR-phosphate; Phosphoribulosylformimino-AICAR-P

Gene Ontology:
Function: isomerase activity; intramolecular oxidoreductase activity; intramolecular oxidoreductase activity, interconverting aldoses and ketoses; 1-(5-phosphoribosyl)-5-[(5-phosphoribosylamino)methylideneamino]imidazole-4-carboxamide isomerase activity; catalytic activity
Process: cellular metabolic process; cellular amino acid and derivative metabolic process; cellular amino acid metabolic process; histidine family amino acid metabolic process; histidine metabolic process; histidine biosynthetic process; metabolic process

References:
PMID 9332345, PMID 9169870, PMID 17322287, PMID 14562106